Lysophosphatidylcholines
organism not stated, Comparative Toxicogenomics Database, MeSH D008244

Lysophosphatidylcholines binds to protein:
- BNIP3L (PMID 11997142)

Interactions in context:
- ENPP2 protein results in increased hydrolysis of Lysophosphatidylcholines (PMID 21615078)
- ENPP2 protein results in increased metabolism of Lysophosphatidylcholines (PMID 19014389)
- [ENPP2 protein results in increased metabolism of Lysophosphatidylcholines] which results in increased chemical synthesis of lysophosphatidic acid (PMID 24747415, 26037280)
